Reaction: NADH (MNXM10) + H(+) (MNXM1) + D-sorbopyranose (MNXM90966) = D-iditol (MNXM3573) + NAD(+) (MNXM8)
Mass and charge balanced.
Compounds:
- NADH (MNXM10; chebi:57945), C21H27N7O14P2, charge -2, SMILES NC(=O)C1=CN([C@@H]2O[C@H](COP(=O)([O-])OP(=O)([O-])OC[C@H]3O[C@@H](N4C=NC5=C4N=CN=C5N)[C@H](O)[C@@H]3O)[C@@H](O)[C@H]2O)C=CC1
- H(+) (MNXM1; mnx:PROTON), H, charge 1, SMILES [H+]
- D-sorbopyranose (MNXM90966; chebi:48674), C6H12O6, charge 0, SMILES OCC1(O)OC[C@@H](O)[C@H](O)[C@H]1O
- D-iditol (MNXM3573; chebi:17459), C6H14O6, charge 0, SMILES OC[C@@H](O)[C@H](O)[C@@H](O)[C@H](O)CO
- NAD(+) (MNXM8; chebi:57540), C21H26N7O14P2, charge -1, SMILES NC(=O)C1=CC=C[N+]([C@@H]2O[C@H](COP(=O)([O-])OP(=O)([O-])OC[C@H]3O[C@@H](N4C=NC5=C4N=CN=C5N)[C@H](O)[C@@H]3O)[C@@H](O)[C@H]2O)=C1

The same reaction in each source database:
- KEGG: D-Iditol + NAD+ <=> D-Sorbose + NADH + H+
- ModelSEED: NAD + D-Iditol = NADH + H+ + D-Sorbose

Names: D-iditol:NAD+ 2-oxidoreductase; D-Iditol:NAD+ 2-oxidoreductase; R02896; D-iditol 2-dehydrogenase
EC numbers: 1.1.1.15 (D-iditol 2-dehydrogenase)
Source identifiers: KEGG R02896, ModelSEED rxn02073
MetaNetX MNXR107809
